Pathway figure: GUP can effectively inhibit the activation of cGAS-STING pathway induced by multiple stimuli and reduce the expression of type I interferon and pro-inflammatory cytokines
Paper: Glycyrrhiza uralensis polysaccharides ameliorates cecal ligation and puncture-induced sepsis by inhibiting the cGAS-STING signaling pathway. Siwen Hui, et al. Front Pharmacol. 2024;15(NA). PMC11188434, F0
Automatic matches of the figure's words to Homo sapiens gene names (unchecked): CGAS, IRF3, MICE, TNF

Caption: GUP can effectively inhibit the activation of cGAS-STING pathway induced by multiple stimuli and reduce the expression of type I interferon and pro-inflammatory cytokines. Meanwhile GUP also has a good therapeutic effect on sepsis contributed to cecum ligation and puncture
